Pathway: Glycan metabolism
Organism: Pasteurella multocida

Class: Glycan metabolism

Member: Alpha-2,3-sialyltransferase/sialidase, gene Pm0188, UniProt Q15KI8, EC 2.4.3.-, 2.4.3.6, 3.2.1.-
  a beta-D-galactosyl-(1->4)-N-acetyl-beta-D-glucosaminyl derivative + CMP-N-acetyl-beta-neuraminate = an N-acetyl-alpha-neuraminyl-(2->3)-beta-D-galactosyl-(1->4)-N-acetyl-beta-D-glucosaminyl derivative + CMP + H(+) [RHEA:52316] PMID:16351087, PMID:35872821
  an N(4)-{beta-D-Gal-(1->4)-beta-D-GlcNAc-(1->2)-alpha-D-Man-(1->3)-[beta-D-GlcNAc-(1->4)]-[beta-D-Gal-(1->4)-beta-D-GlcNAc-(1->2)-alpha-D-Man-(1->6)]-beta-D-Man-(1->4)-beta-D-GlcNAc-(1->4)-beta-D-GlcNAc}-L-asparaginyl-[protein] + 2 CMP-N-acetyl-beta-neuraminate = an N(4)-{alpha-Neu5Ac-(2->3)-beta-D-Gal-(1->4)-beta-D-GlcNAc-(1->2)-alpha-D-Man-(1->3)-[beta-D-GlcNAc-(1->4)]-[alpha-Neu5Ac-(2->3)-beta-D-Gal-(1->4)-beta-D-GlcNAc-(1->2)-alpha-D-Man-(1->6)]-beta-D-Man-(1->4)-beta-D-GlcNAc-(1->4)-beta-D-GlcNAc}-L-asparaginyl-[protein] + 2 CMP + 2 H(+) [RHEA:85215] PMID:35872821
  an N(4)-{beta-D-Gal-(1->4)-beta-D-GlcNAc-(1->2)-alpha-D-Man-(1->3)-[beta-D-GlcNAc-(1->4)]-[beta-D-GlcNAc-(1->2)-alpha-D-Man-(1->6)]-beta-D-Man-(1->4)-beta-D-GlcNAc-(1->4)-beta-D-GlcNAc}-L-asparaginyl-[protein] + CMP-N-acetyl-beta-neuraminate = an N(4)-{alpha-Neu5Ac-(2->3)-beta-D-Gal-(1->4)-beta-D-GlcNAc-(1->2)-alpha-D-Man-(1->3)-[beta-D-GlcNAc-(1->4)]-[beta-D-GlcNAc-(1->2)-alpha-D-Man-(1->6)]-beta-D-Man-(1->4)-beta-D-GlcNAc-(1->4)-beta-D-GlcNAc}-L-asparaginyl-[protein] + CMP + H(+) [RHEA:85219] PMID:35872821
  an N(4)-{beta-D-GlcNAc-(1->2)-alpha-D-Man-(1->3)-[beta-D-GlcNAc-(1->4)]-[beta-D-Gal-(1->4)-beta-D-GlcNAc-(1->2)-alpha-D-Man-(1->6)]-beta-D-Man-(1->4)-beta-D-GlcNAc-(1->4)-beta-D-GlcNAc}-L-asparaginyl-[protein] + CMP-N-acetyl-beta-neuraminate = an N(4)-{beta-D-GlcNAc-(1->2)-alpha-D-Man-(1->3)-[beta-D-GlcNAc-(1->4)]-[alpha-Neu5Ac-(2->3)-beta-D-Gal-(1->4)-beta-D-GlcNAc-(1->2)-alpha-D-Man-(1->6)]-beta-D-Man-(1->4)-beta-D-GlcNAc-(1->4)-beta-D-GlcNAc}-L-asparaginyl-[protein] + CMP + H(+) [RHEA:85231] PMID:35872821
  an N(4)-{alpha-Neu5Ac-(2->6)-beta-D-Gal-(1->4)-beta-D-GlcNAc-(1->2)-alpha-D-Man-(1->3)-[beta-D-GlcNAc-(1->4)]-[beta-D-Gal-(1->4)-beta-D-GlcNAc-(1->2)-alpha-D-Man-(1->6)]-beta-D-Man-(1->4)-beta-D-GlcNAc-(1->4)-beta-D-GlcNAc}-L-asparaginyl-[protein] + CMP-N-acetyl-beta-neuraminate = an N(4)-{alpha-Neu5Ac-(2->6)-beta-D-Gal-(1->4)-beta-D-GlcNAc-(1->2)-alpha-D-Man-(1->3)-[beta-D-GlcNAc-(1->4)]-[alpha-Neu5Ac-(2->3)-beta-D-Gal-(1->4)-beta-D-GlcNAc-(1->2)-alpha-D-Man-(1->6)]-beta-D-Man-(1->4)-beta-D-GlcNAc-(1->4)-beta-D-GlcNAc}-L-asparaginyl-[protein] + CMP + H(+) [RHEA:85235] PMID:35872821
  an N(4)-{beta-D-Gal-(1->4)-beta-D-GlcNAc-(1->2)-alpha-D-Man-(1->3)-[beta-D-GlcNAc-(1->4)]-[alpha-Neu5Ac-(2->6)-beta-D-Gal-(1->4)-beta-D-GlcNAc-(1->2)-alpha-D-Man-(1->6)]-beta-D-Man-(1->4)-beta-D-GlcNAc-(1->4)-beta-D-GlcNAc}-L-asparaginyl-[protein] + CMP-N-acetyl-beta-neuraminate = an N(4)-{alpha-Neu5Ac-(2->3)-beta-D-Gal-(1->4)-beta-D-GlcNAc-(1->2)-alpha-D-Man-(1->3)-[beta-D-GlcNAc-(1->4)]-[alpha-Neu5Ac-(2->6)-beta-D-Gal-(1->4)-beta-D-GlcNAc-(1->2)-alpha-D-Man-(1->6)]-beta-D-Man-(1->4)-beta-D-GlcNAc-(1->4)-beta-D-GlcNAc}-L-asparaginyl-[protein] + CMP + H(+) [RHEA:85239] PMID:35872821
  Evidence for the pathway: experimental (PMID:16351087)
